Signaling pathway on S
Blue light regulates conidia production in Shiraia bambusicola via calcium/calmodulin signaling. Wen Du, et al. AMB Express. 2026;16(NA). PMC13079248, F8

The signaling pathway on S. bambusicola-blue light interactions

Possible Homo sapiens genes, matched automatically to the figure's text: CANX, CAMK4, CAMK2G, CAMK1, CAMK1D, CAMK1G, CAMK2A, CAMK2B, CAMK2D, CIB1, ABHD14B, TNFSF14, CSE1L, CTNND1, BCAR1, CAMP
